Mercuric Chloride
Sus scrofa, Comparative Toxicogenomics Database, MeSH D008627

Mercuric Chloride results in increased phosphorylation of protein:
- JUN, MAPK8, MAPK9 (PMID 10696784)
- EIF2A (PMID 16759985)

Mercuric Chloride results in increased expression of mRNA:
- HSP90B1, HSPA5 (PMID 17464326)
- FOS (PMID 9463523)
- JUN (PMID 10696784)

Mercuric Chloride results in increased expression of protein:
- ATF4 (PMID 16759985)
- FOS (PMID 9463523)
- JUN (PMID 10696784)

Interactions in context:
- Mercuric Chloride inhibits the reaction [AQP1 protein results in increased transport of Water] (PMID 16534851)
- Dactinomycin inhibits the reaction [Mercuric Chloride results in increased expression of FOS mRNA] (PMID 9463523)

Effects on cell and tissue processes:
- Mercuric Chloride results in increased apoptotic process, in Cells, Cultured (PMID 9463523)
- Mercuric Chloride results in increased apoptotic process, in Kidney Tubules, Epithelial Cells (PMID 9463523)
- Dithioerythritol inhibits the reaction [Mercuric Chloride results in increased ATP hydrolysis activity], in Mitochondria (PMID 27780711)
- Mercuric Chloride results in increased ATP hydrolysis activity, in Mitochondria (PMID 27780711)
- Dithioerythritol inhibits the reaction [Mercuric Chloride results in decreased mitochondrial electron transport, NADH to ubiquinone], in Mitochondria (PMID 27780711)
- Mercuric Chloride results in decreased mitochondrial electron transport, NADH to ubiquinone, in Mitochondria (PMID 27780711)
